PPP4R1-AS1 (Homo sapiens): relations recorded in Comparative Toxicogenomics Database

PPP4R1-AS1 is affected by titanium dioxide [PMID 34973136].